RHEA:71175: glycine betaine(out) + 2 chloride(out) + 3 Na(+)(out) = glycine betaine(in) + 2 chloride(in) + 3 Na(+)(in)

Left side:
- glycine betaine (outside): CHEBI:17750; formula C5H11NO2, charge 0; SMILES C[N+](C)(C)CC(=O)[O-]
- 2 x chloride (outside): CHEBI:17996; formula Cl, charge -1; SMILES [Cl-]
- 3 x Na(+) [sodium(1+)] (outside): CHEBI:29101; formula Na, charge 1; SMILES [Na+]
Right side:
- glycine betaine (inside): CHEBI:17750; formula C5H11NO2, charge 0; SMILES C[N+](C)(C)CC(=O)[O-]
- 2 x chloride (inside): CHEBI:17996; formula Cl, charge -1; SMILES [Cl-]
- 3 x Na(+) [sodium(1+)] (inside): CHEBI:29101; formula Na, charge 1; SMILES [Na+]
Reaction SMILES (left to right): C[N+](C)(C)CC(=O)[O-].[Cl-].[Cl-].[Na+].[Na+].[Na+]>>C[N+](C)(C)CC(=O)[O-].[Cl-].[Cl-].[Na+].[Na+].[Na+]
Status: approved, transport across a membrane, chemically balanced.
Gene Ontology function: GO:0140814 glycine betaine:sodium:chloride symporter activity

Enzymes curated in Swiss-Prot (5 proteins, 5 organisms):
- Canis lupus familiaris (Dog) (Canis familiaris): SLC6A12, Sodium- and chloride-dependent betaine transporter (P27799; physiological direction left-to-right; experimental; PMID:10358010, PMID:1370453)
- Homo sapiens (Human): SLC6A12, Sodium- and chloride-dependent betaine transporter (P48065; physiological direction left-to-right; by similarity)
- Mus musculus (Mouse): Slc6a12, Sodium- and chloride-dependent betaine transporter (P31651; physiological direction left-to-right; by similarity)
- Oryctolagus cuniculus (Rabbit): SLC6A12, Sodium- and chloride-dependent betaine transporter (P48055; physiological direction left-to-right; by similarity)
- Rattus norvegicus (Rat): Slc6a12, Sodium- and chloride-dependent betaine transporter (P48056; physiological direction left-to-right; by similarity)

Literature: PMID:10358010
